# Type II B antigen
KEGG compound C22472
Also called: Gal-alpha1->3(Fuc-alpha1->2)Gal-beta1->4GlcNAc-beta1->3Gal-beta1->4Glc-beta1->1'Cer

## Properties
  Formula: C57H99N2O32R

## Pathways
  Glycosphingolipid biosynthesis - lacto and neolacto series (map00601)
  Metabolic pathways (map01100)
  Malaria (map05144)

## Networks
  Blood group carbohydrate antigen biosynthesis (nt06035)

## Comment
  Same as: G00052
